Possible Homo sapiens genes, matched automatically to the figure's text: CCL2, CX3CL1, CX3CR1, IL1B, CCR2, WNT3A, VEGFA, STAT3
Possible Mus musculus genes, matched automatically to the figure's text: Ccl2, Cx3cl1, Cx3cr1, Ccr2, Wnt3a, Vegfa, Stat3

Caption: The role of macrophages and NK cells in LPLC-induced regeneration. Macrophages can not only promote the proliferation of LPLCs through TWEAK signaling but also induce the differentiation of LPLCs into hepatocytes via Wnt3a pathway. Ly-6Chigh monocytes will promote tissue injury by secreting IL-1β, IL-6, and IL-12, whereas Ly-6Clow monocytes can suppress inflammation and facilitate liver repair by secreting IL-10, TGFβ1, IL-4, IL-13, and VEGFα. LPLCs can induce the recruitment of infiltrating macrophages to the damaged liver through CCL2/CCR2 and CX3CL1/CX3CR1. Macrophages can also influence other immune cells, including NK cells, through complex cell-cell interactions and secretion of cytokines. NK cells play a beneficial role in LPLCs proliferation, and CXCL7 secreted by NK cells can induce the recruitment of mesenchymal stem cells, thereby improving liver regeneration. Also, IL-22 produced by NK cells and NKT cells can increase HSCs senescence via STAT3 activation, thus alleviating liver fibrosis. CCL2, C-C motif chemokine ligand 2; CCR2, C-C motif chemokine receptor 2; CXCL7, C-X-C motif chemokine ligand 7; CX3CL1, C-X3-C motif chemokine ligand 1; CX3CR1, C-X3-C motif chemokine receptor 1; IFN-γ, interferon γ; IL, interleukin; LPS, lipopolysaccharides; NK cell, natural killer cell; STAT3, signal transducer and activator of transcription 3; TGFβ1, transforming growth factor β-1; TNFα, tumor necrosis factor α; VEGFα, vascular endothelial growth factor α.
Paper: Liver Regeneration in Chronic Liver Injuries: Basic and Clinical Applications Focusing on Macrophages and Natural Killer Cells. Yihan Qian, et al. Cell Mol Gastroenterol Hepatol. 2022;14(5):971-981. PMC9489753, F2
Pathway figure: Liver Regeneration in Chronic Liver Injuries: Basic and Clinical Applications Focusing on Macrophages and Natural Killer Cells
